ctbp2a (ZFIN:ZDB-GENE-010130-2)
GO-CAM causal activity model. Organism: Danio rerio.

Annotated activities:
- ctbp2a acts causally upstream of or within camera-type eye development [mutant phenotype: PMID 15673675]
- ctbp2a acts causally upstream of or within regulation of melanocyte differentiation [mutant phenotype: PMID 21199918]
- ctbp2a acts causally upstream of or within clustering of voltage-gated calcium channels [genetic interaction: PMID 21350006]
- ctbp2a acts causally upstream of or within regulation of gliogenesis [genetic interaction: PMID 25132384]
- ctbp2a acts causally upstream of or within synapse assembly involved in innervation [genetic interaction: PMID 21350006]
- ctbp2a acts causally upstream of or within synapse assembly [mutant phenotype: PMID 15673675]